A glycan

Properties:
- Mass: 2880.6
- Composition: (Gal)3 (GlcNAc)5 (Man)3 (Neu5Ac)3

Name of this glycan: (Gal)3 (GlcNAc)5 (Man)3 (Neu5Ac)3
KEGG glycan G11751

Cross-references:
- GlyTouCan: G82393PY
- JCGGDB: JCGG-STR015692

References:
- Tsujii-Hayashi Y et al. A potential endogenous ligand of annexin IV in the exocrine pancreas. Carbohydrate structure of GP-2, a glycosylphosphatidylinositol-anchored glycoprotein of zymogen granule membranes. J Biol Chem 277:47493-9 (2002) PMID:12324456
